Reaction class: C8y-C8y:N1a+*-*+O5x:N4x+N5x-N4x+N4x; N5x-N4x:*-*:C8y+C8y-C8y+C8y
KEGG reaction class RC00204 (atom-type changes at the reaction centre, the different atoms and the matched atoms)

## Substrate-product pairs
GMP / Xanthosine 5'-phosphate
Guanine / Xanthine
Urate / 8-Oxoguanine
Guanosine / Xanthosine
Sepiapterin / Xanthopterin-B2
5-Amino-6-(5'-phosphoribosylamino)uracil / 2,5-Diamino-6-(5-phospho-D-ribosylamino)pyrimidin-4(3H)-one
5-Amino-6-(5'-phospho-D-ribitylamino)uracil / 2,5-Diamino-6-(5-phospho-D-ribitylamino)pyrimidin-4(3H)-one
6-Thioxanthine 5'-monophosphate / 6-Thioguanosine monophosphate

## Reactions
ATP + Xanthosine 5'-phosphate + Ammonia <=> AMP + Diphosphate + GMP (R01230)
ATP + Xanthosine 5'-phosphate + L-Glutamine + H2O <=> AMP + Diphosphate + GMP + L-Glutamate (R01231)
Guanine + H2O <=> Xanthine + Ammonia (R01676)
Guanosine + H2O <=> Xanthosine + Ammonia (R02145)
Sepiapterin + H2O <=> Xanthopterin-B2 + Ammonia (R02974)
2,5-Diamino-6-(5-phospho-D-ribosylamino)pyrimidin-4(3H)-one + H2O <=> 5-Amino-6-(5'-phosphoribosylamino)uracil + Ammonia (R03459)
6-Thioxanthine 5'-monophosphate + ATP + L-Glutamine + H2O <=> 6-Thioguanosine monophosphate + AMP + Diphosphate + L-Glutamate (R08244)
2,5-Diamino-6-(5-phospho-D-ribitylamino)pyrimidin-4(3H)-one + H2O <=> 5-Amino-6-(5'-phospho-D-ribitylamino)uracil + Ammonia (R09377)
8-Oxoguanine + H2O <=> Urate + Ammonia (R09876)

## Pathways
Purine metabolism (rn00230)
Riboflavin metabolism (rn00740)
Drug metabolism - other enzymes (rn00983)
Metabolic pathways (rn01100)
Biosynthesis of secondary metabolites (rn01110)
Nucleotide metabolism (rn01232)
Biosynthesis of cofactors (rn01240)

## Orthologs
guanine deaminase [EC:3.5.4.3] (K01487)
diaminohydroxyphosphoribosylaminopyrimidine deaminase [EC:3.5.4.26] (K01498)
GMP synthase (glutamine-hydrolysing) [EC:6.3.5.2] (K01951)
diaminohydroxyphosphoribosylaminopyrimidine deaminase / 5-amino-6-(5-phosphoribosylamino)uracil reductase [EC:3.5.4.26 1.1.1.193] (K11752)
tRNA pseudouridine32 synthase / 2,5-diamino-6-(5-phospho-D-ribitylamino)-pyrimidin-4(3H)-one deaminase [EC:5.4.99.28] (K14655)
